Category: B-Cell Lymphomas
Organism: Homo sapiens
Source: DisGeNet, disease

Members (10):
1. CSF3, EAF2, EZH2, JAK3, NRAS, PTGS2, PTPN1, SOCS1, TNFAIP3, TP53